Organisms with evidence: Gimesia maris DSM 8797
Source: MetaCyc
The source copy stores no step order; order and directions below are inferred from shared metabolites.

Steps:
1. methylphosphonate + oxygen + 2-oxoglutarate => (hydroxymethyl)phosphonate + succinate + CO2 (EC 1.14.11.71)
   enzyme: (methyl)phosphonate hydroxylase [Gimesia maris DSM 8797], encoded by phnY* (A6C847); cofactors: Fe2+
2. (hydroxymethyl)phosphonate + oxygen => formate + phosphate + 2 H+ (EC 1.13.11.89)
   enzyme: hydroxymethylphosphonate dioxygenase [Gimesia maris DSM 8797], encoded by phnZ1 (A6C848); cofactors: Fe2+; activated by L-ascorbate

Genes (2): phnY*, phnZ1

This is the pathway methylphosphonate degradation III

Identifier: PWY-8066
Pathway class: Methylphosphonate Degradation
Expected taxonomic range: Bacteria
